LPS lipid A biosynthesis in Streptomyces coelicolor (strain ATCC BAA-471 / A3(2) / M145)

Class: Bacterial outer membrane biogenesis

Member: Bifunctional protein GlmU, gene glmU (SCO3122), UniProt Q8CJX6, EC 2.7.7.23, 2.3.1.157
  alpha-D-glucosamine 1-phosphate + acetyl-CoA = N-acetyl-alpha-D-glucosamine 1-phosphate + CoA + H(+) [RHEA:13725]
  N-acetyl-alpha-D-glucosamine 1-phosphate + UTP + H(+) = UDP-N-acetyl-alpha-D-glucosamine + diphosphate [RHEA:13509]
  Cofactors: Mg(2+)
  Location: Cytoplasm
  Function: Catalyzes the last two sequential reactions in the de novo biosynthetic pathway for UDP-N-acetylglucosamine (UDP-GlcNAc). The C-terminal domain catalyzes the transfer of acetyl group from acetyl coenzyme A to glucosamine-1-phosphate (GlcN-1-P) to produce N-acetylglucosamine-1-phosphate (GlcNAc-1-P), which is converted into UDP-GlcNAc by the transfer of uridine 5-monophosphate (from uridine 5-triphosphate), a reaction catalyzed by the N-terminal domain.
  Evidence for the pathway: by sequence model
